Cleavage and inactivation of PARP1 by CASP3 and/or CASP7 during the execution phase of apoptosis (Human)
GO-CAM causal activity model. Organism: Homo sapiens.

Activities:
1. cysteine-type endopeptidase activity, enabled by CASP3 [PMID 16374543]
   input: PARP1 [PMID 16374543]
   occurs in: nucleus [PMID 16374543]
   part of: protein catabolic process (part of execution phase of apoptosis) [PMID 16374543]
   directly negatively regulates (-) step 4 (PARP1 NAD+ poly-ADP-ribosyltransferase activity) [PMID 16374543]
2. RNA binding, enabled by CASP7 [PMID 31586028]
   occurs in: nucleus [PMID 16374543]
   part of: execution phase of apoptosis [PMID 31586028]
   directly positively regulates (+) step 3 (CASP7 cysteine-type endopeptidase activity) [PMID 31586028]
3. cysteine-type endopeptidase activity, enabled by CASP7 [PMID 16374543]
   input: PARP1 [PMID 16374543]
   occurs in: nucleus [PMID 16374543]
   part of: protein catabolic process (part of execution phase of apoptosis) [PMID 16374543]
   directly negatively regulates (-) step 4 (PARP1 NAD+ poly-ADP-ribosyltransferase activity) [PMID 16374543]
4. NAD+ poly-ADP-ribosyltransferase activity, enabled by PARP1 [PMID 33186521]
   occurs in: nucleus [PMID 17177976]
   part of: protein poly-ADP-ribosylation [PMID 33186521]

Gene products: CASP3, CASP7, PARP1